Nuclear Events (kinase and transcription factor activation)

Organism: Homo sapiens
Source: Reactome R-HSA-198725

An important function of the kinase cascade triggered by neurotrophins is to induce the phosphorylation and activation of transcription factors in the nucleus to initiate new programs of gene expression. Transcription factors directly activated by neurotrophin signalling are responsible for induction of immediate-early genes, many of which are transcription factors. These in turn are involved in the induction of delayed-early genes.
Evidence (PubMed): 8833451

Part of: Signaling by NTRK1 (TRKA)
Child pathways:
- NGF-stimulated transcription
- CREB phosphorylation
- ERK/MAPK targets

Genes (sub-pathways included) (61): ARC, ASCL1, ATF1, ATF2, CDK5, CDK5R1, CDK5R2, CHD4, CREB1, DNM2, DUSP3, DUSP4, DUSP6, DUSP7, EGR1, EGR2, EGR3, EGR4, ELK1, EP300, F3, FOS, FOSB, FOSL1, ID1, ID2, ID3, ID4, JUNB, JUND, LYL1, MAPK1, MAPK11, MAPK14, MAPK3, MAPK7, MAPKAPK2, MEF2A, MEF2C, MEF2D, NAB1, NAB2, PPP2CA, PPP2CB, PPP2R1A, PPP2R1B, PPP2R5D, REST, RPS6KA1, RPS6KA2, RPS6KA3, RPS6KA5, RRAD, SGK1, SH3GL3, SRF, TCF12, TPH1, TRIB1, VGF, VRK3